Trehalose biosynthesis in Deinococcus radiodurans (strain ATCC 13939 / DSM 20539 / JCM 16871 / CCUG 27074 / LMG 4051 / NBRC 15346 / NCIMB 9279 / VKM B-1422 / R1)

Class: Glycan biosynthesis

Member: Malto-oligosyltrehalose trehalohydrolase, gene treZ (DR_0464), UniProt Q9RX51, EC 3.2.1.141
  hydrolysis of (1->4)-alpha-D-glucosidic linkage in 4-alpha-D-[(1->4)-alpha-D-glucanosyl]n trehalose to yield trehalose and (1->4)-alpha-D-glucan.
  Location: Cytoplasm
